Reaction: H+ + NADPH + O2 + (S)-2,3-Epoxysqualene <-> H2O + NADP+ + Diepoxysqualene (SABIO-RK)

Rattus norvegicus: squalene monooxygenase (EC 1.14.14.17), Sqle (P52020). Source: Site-directed mutagenesis of conserved aromatic residues in rat squalene epoxidase (PMID 17112472).
  - H+ + O2 + (S)-2,3-Epoxysqualene + NADPH => H2O + Diepoxysqualene + NADP+; cofactor FAD
  - O2 + H+ + NADPH + (S)-2,3-Epoxysqualene => H2O + Diepoxysqualene + NADP+; cofactor FAD
  - H+ + O2 + (S)-2,3-Epoxysqualene + NADPH => Diepoxysqualene + NADP+ + H2O; cofactor FAD
  - (S)-2,3-Epoxysqualene + H+ + NADPH + O2 => Diepoxysqualene + H2O + NADP+; cofactor FAD
  - H+ + O2 + (S)-2,3-Epoxysqualene + NADPH => NADP+ + Diepoxysqualene + H2O; cofactor FAD
  - (S)-2,3-Epoxysqualene + H+ + O2 + NADPH => H2O + Diepoxysqualene + NADP+; cofactor FAD
  - (S)-2,3-Epoxysqualene + O2 + NADPH + H+ => NADP+ + Diepoxysqualene + H2O; cofactor FAD
  - NADPH + H+ + (S)-2,3-Epoxysqualene + O2 => Diepoxysqualene + NADP+ + H2O; cofactor FAD
  - NADPH + H+ + (S)-2,3-Epoxysqualene + O2 => H2O + Diepoxysqualene + NADP+; cofactor FAD
  - NADPH + (S)-2,3-Epoxysqualene + O2 + H+ => Diepoxysqualene + NADP+ + H2O; cofactor FAD
  - NADPH + O2 + (S)-2,3-Epoxysqualene + H+ => H2O + Diepoxysqualene + NADP+; cofactor FAD